Pathway figure: Simplified scheme of allosteric regulation of the central metabolism and lysine synthesis pathways in C
Paper: Deregulation of Feedback Inhibition of Phosphoenolpyruvate Carboxylase for Improved Lysine Production in Corynebacterium glutamicum. Zhen Chen, et al. Appl Environ Microbiol. 2014 Feb;80(4):1388-1393. PMC3911046, F1

Caption: Simplified scheme of allosteric regulation of the central metabolism and lysine synthesis pathways in C. glutamicum. Feedback inhibitions of PEPC by aspartate and malate and AK by threonine and lysine strictly control the metabolic flux to lysine synthesis pathway. Dotted arrows represent pathways consisting of several reactions. PC, pyruvate carboxylase, PEPCK, phosphoenolpyruvate carboxykinase; AK, aspartokinase.
